MNXR182910: 1,2-diacyl-sn-glycerol acylhydrolase

Reaction: Glyceride + Fatty acid = 1,2-Diacyl-sn-glycerol + H2O
Not balanced or not checked.

The same reaction in each source database:
- ModelSEED rxn39352 (1,2-diacyl-sn-glycerol acylhydrolase): H2O + 1,2-Diacyl-sn-glycerol = H+ + Glyceride + Fatty acid
